EC 1.13.11.85: exo-cleaving rubber dioxygenase

Other names: heme-dependent rubber oxygenase
Class: Oxidoreductases (EC 1.-.-.-) > Acting on single donors with incorporation of molecular oxygen (oxygenases). The oxygen incorporated need not be derived from O2 (EC 1.13.-.-) > With incorporation of two atoms of oxygen (EC 1.13.11.-)
Reaction catalysed:
- (cis-1,4-isoprene)(n) + O2 = (4Z,8Z)-4,8-dimethyl-12-oxotrideca-4,8-dienal + (cis-1,4-isoprene)(n-3)
Rhea reactions: (cis-1,4-isoprene)(n) + O2 = (4Z,8Z)-4,8-dimethyl-12-oxotrideca-4,8-dienal + (cis-1,4-isoprene)(n-3) (RHEA:55920)
Comments:
- The enzyme, studied mainly from the bacterium Xanthomonas sp. 35Y, catalyzes the cleavage of the double bonds in natural and synthetic rubber (cis-1,4-polyisoprene polymers), generating ends that contain ketone and aldehyde groups.
- The enzyme from Xanthomonas sp. 35Y contains two c-type cytochromes.
- It attacks the substrate from its end, producing a single product of 15 carbons.
